Selenocompound metabolism in Escherichia coli
Subsystem of Kim2021 - Development of a Genome-Scale Metabolic Model and Phenome Analysis of the Probiotic Escherichia coli Strain Nissle 1917 (BioModels BIOMD0000001062), a genome-scale metabolic model of Escherichia coli. It holds 3 reactions and 2 genes.
The model assigns no subsystems; reactions are grouped by the KEGG pathway of their KEGG reaction, so a group may be only a fragment of its pathway.

- Selenide + ATP + H2O => Selenophosphate + AMP + Phosphate in the cytosol. Selenophosphate synthase (EC 2.7.9.3), encoded by selD.
- L-Seryl-tRNA(Sec) + Selenophosphate => L-Selenocysteinyl-tRNA(Sec) + H+ + Phosphate in the cytosol. Selenocysteine synthase (EC 2.9.1.1), encoded by C_RS20845.
- Selenite + 4 Reduced glutathione + 2 H+ => Selenodiglutathione + Oxidized glutathione + 3 H2O in the cytosol. Selenate glutathione reductase, no gene assigned.

Genes: selD, C_RS20845